Pathway figure: MiRNAs/CD133 axis in glioblastoma signaling pathways
Paper: Understanding Glioblastoma Biomarkers: Knocking a Mountain with a Hammer. Malak Hassn Mesrati, et al. Cells. 2020 May;9(5):1236. PMC7291262, Figure 2
Candidate Homo sapiens genes, from OCR of the figure and alias matching: MIR9-1, NOTCH2, SHH, PLD2

Caption: The role of miRNAs/CD133 axis in glioblastoma signaling pathways. Phospholipase D2 (PLD2), Phosphoribosyl pyrophosphate synthetase 1 (PRPS1), Protein patched homolog 1 (PTCH1), Sonic Hedgehog signaling pathway (SHH), Multidrug resistance protein 1 (MDR1), Matrix metalloproteinase-12 (MMP-12).
